CellML model, repository SemBioProcess/SemGen: Differential Regulation of ER Ca2+ Uptake and Release Rates Accounts for Multiple Modes of Ca2+-induced Ca2+ Release

Publication: PMID 11865019

This model is consistently represented within the CellML but contains sets of algebraic equations that prevent the model from being solved in currently available software - 03/08.
ValidateCellML found unit inconsistencies in this model
Calcium is an important signalling ion, and changes in Ca 2+ concentration ([Ca 2+ ]) regulate diverse processes in many cellular compartments. In excitable cells, depolarisation-induced Ca 2+ entry increases [Ca 2+ ] i , leading to secondary changes in [Ca 2+ ] within organelles such as mitochondria and ER that regulate specific Ca 2+ -sensitive targets within these organelles. Although mitochondria accumulate Ca 2+ in response to depolarisation-evoked [Ca 2+ ] i elevations (see The Colegrove et al Model Of Mitochondrial Ca 2+ Uptake And Release, 2000 ), the ER is also an important component in Ca 2+ signalling in virtually all non-muscle cells, and it has been described as either a Ca 2+ source or sink. Different modes of net ER Ca 2+ transport are expected to have very different effects on cytoplasmic and intraluminal Ca 2+ signals and on the processes they regulate (see The Albrecht et al Model Of Multiple Modes of Ca 2+ -induced Ca 2+ Release in Sympathetic Neurons, 2001 ).
In a follow up study to their 2001 paper, Meredith A. Albrecht, Stephen L. Colegrove and David D. Friel have examined how differential regulation of ER Ca 2+ uptake and release rates accounts for multiple modes of Ca 2+ -induced Ca 2+ release. Three different macroscopic Ca 2+ fluxes were modelled: J SERCA , the rate of Ca 2+ uptake via SR Ca-ATPases; J ICa , the total cytoplasmic Ca 2+ flux when SR Ca-ATPases are inhibited; and J pm , the rate of Ca 2+ extrusion across the plasma membrane. One additional flux J release was calculated from the difference between J ICa and J pm (see below). This mathematical model has been translated into a CellML description which can be downloaded in various formats as described in .
The complete original paper reference is cited below:
Differential Regulation of ER Ca 2+ Uptake and Release Rates Accounts for Multiple Modes of Ca 2+ -induced Ca 2+ Release , Meredith A. Albrecht, Stephen L. Colegrove and David D. Friel, 2002, The Journal Of General Physiology , 119, 211-233. ( Full text and PDF versions of the article are available for Journal Members on the JGP website.) PubMed ID: 11865019

Component total_cytoplasmic_Ca_flux
  values: F = 96.5 coulomb per millimole
  J_ICa = I_Ca / (2 * F * v_i * k_i)
Component ER_Ca_release
  values: EC50_RyR = 2641 nanomolar, n_RyR = 0.96, Pmax_RyR = 0.05 per second, P_basal = 0.009 per second
  J_release = P_ER * (Ca_i - Ca_ER) / (v_i * k_i)
  J_ER = J_SERCA + J_release
  P_ER = v_i * (P_basal + Pmax_RyR / (1 + (EC50_RyR / Ca_i)^n_RyR))
Component Ca_extrusion_across_the_plasma_membrane
  values: n_extru = 2.4, Ca_o = 2 millimolar, Vmax_extru = 25 nanomolar per second, k_leak_pm = 1.5e-07 per second, EC50_extru = 386 nanomolar
  J_pm = J_extru + J_ICa
  J_extru = k_i^(-1) * (k_leak_pm * (Ca_i - Ca_o) + Vmax_extru / (1 + (EC50_extru / Ca_i)^n_extru))
Component intraluminal_calcium
  d(Ca_ER)/dtime = J_ER * v_i * k_i / (v_ER * k_ER)
  Ca_ER_init = Ca_i + J_SERCA * Ca_i / (P_ER * Ca_i / v_i)
Component cytoplasmic_calcium
  d(Ca_i)/dtime = -J_i
  J_i = J_pm + J_ER
Component Ca_uptake_by_SR_Ca_ATPase
  values: EC50_SERCA = 30.3 micromolar, Vmax_SERCA = 2146 nanomolar per second, n_SERCA = 2.5
  J_SERCA = Vmax_SERCA / (k_i * (1 + (EC50_SERCA / Ca_i)^n_SERCA))